SCW10 (SGD:S000004921)
GO-CAM causal activity model. Organism: Saccharomyces cerevisiae S288C.

Annotated activities:
- SCW10 has glucosidase activity [PMID 9748433]
- SCW10 acts in conjugation with cellular fusion [PMID 9748433]
Other statements:
- SCW10 (located in cell periphery) [PMID 26928762]
- SCW10 (located in cytoplasm) [PMID 11914276]
- SCW10 (located in endoplasmic reticulum) [PMID 11914276]
- SCW10 (located in extracellular region) [PMID 19129178]
- SCW10 (located in fungal-type cell wall) [PMID 9748433]